An enzyme

Reaction
  beta-carotene + O2 = 2 all-trans-retinal

Reactions in KEGG
  beta-Carotene + Oxygen <=> 2 Retinal (R00032)

Substrates
  beta-carotene; O2

Products
  all-trans-retinal

Pathways
  Retinol metabolism (map00830)
  Metabolic pathways (map01100)

The enzyme described above: beta-carotene 15,15'-dioxygenase
EC 1.13.11.63
Class: Oxidoreductases > Acting on single donors with incorporation of molecular oxygen (oxygenases) > With incorporation of two atoms of oxygen
Systematic name: beta-carotene:oxygen 15,15'-dioxygenase (bond-cleaving)
Also called: blh (gene name); BCO1 (gene name); BCDO (gene name); carotene dioxygenase; carotene 15,15'-dioxygenase; BCMO1 (misleading); beta-carotene 15,15'-monooxygenase (incorrect)

Comment
  Requires Fe2+. The enzyme cleaves beta-carotene symmetrically, producing two molecules of all-trans-retinal. Both atoms of the oxygen molecule are incorporated into the products [8]. The enzyme can also process beta-cryptoxanthin, 8'-apo-beta-carotenal, 4'-apo-beta-carotenal, alpha-carotene and gamma-carotene in decreasing order. The presence of at least one unsubstituted beta-ionone ring in a substrate greater than C(30) is mandatory [5]. A prokaryotic enzyme has been reported from the uncultured marine bacterium 66A03, where it is involved in the proteorhodopsin system, which uses retinal as its chromophore [6,7].

Orthologs
  beta-carotene 15,15'-dioxygenase (blh, K21817)
  beta-carotene 15,15'-dioxygenase (BCMO1, BCDO1, K00515): human BCO1

History
  EC 1.13.11.63 created 2012 (EC 1.14.99.36 created 1972 as EC 1.13.11.21, transferred 2001 to EC 1.14.99.36, incorporated 2015), modified 2016

References
  Goodman DS et al. Mechanism of the biosynthesis of vitamin A from beta-carotene. J Biol Chem 241:1929-32 (1966) PMID:5946623
  Goodman DS et al. The enzymatic conversion of all-trans beta-carotene into retinal. J Biol Chem 242:3543-3554 (1967)
  Yan W et al. Cloning and characterization of a human beta,beta-carotene-15,15'-dioxygenase that is highly expressed in the retinal pigment epithelium. Genomics 72:193-202 (2001) PMID:11401432
  Leuenberger MG et al. The Reaction Mechanism of the Enzyme-Catalyzed Central Cleavage of beta-Carotene  to Retinal This research was supported by F. Hoffmann-La Roche AG and the Swiss National Science Foundation. We are grateful to F. Hoffmann-La Roche AG for a generous gift of carotenoids and Dr. Claus Bornemann for preliminary experiments. Angew Chem Int Ed Engl 40:2613-2617 (2001) PMID:11458349
  Kim YS and Oh DK. Substrate specificity of a recombinant chicken beta-carotene 15,15'-monooxygenase that converts beta-carotene into retinal. Biotechnol Lett 31:403-8 (2009) PMID:18979213
  Kim YS et al. In vitro characterization of a recombinant Blh protein from an uncultured marine bacterium as a beta-carotene 15,15'-dioxygenase. J Biol Chem 284:15781-93 (2009) PMID:19366683
  Kim YS et al. Retinal production from beta-carotene by beta-carotene 15,15'-dioxygenase from an unculturable marine bacterium. Biotechnol Lett 32:957-61 (2010) PMID:20229064
  dela Sena C et al. The human enzyme that converts dietary provitamin A carotenoids to vitamin A is a dioxygenase. J Biol Chem 289:13661-6 (2014) PMID:24668807
